OR5B2 (Homo sapiens): relations recorded in Comparative Toxicogenomics Database
This database curates links between chemicals and genes. Its gene-to-gene pairs are inferred by rule, often only because both genes are linked to the same chemical, so the cited papers may not show a direct effect.

OR5B2 is affected by CGP 52608 [PMID 28238834]; benzo[a]pyrene [PMID 27901495]; valproic acid [PMID 29154799].
OR5B2 is in a complex with RORA.